SRSF1: innate immunity interactions
Curated in InnateDB. Organism: Homo sapiens.

EEB physically associates with SRSF1 (physical association). anti bait coimmunoprecipitation, epithelial cell, prostate gland, PMID 24457600
RNF2 (RING1B) physically associates with SRSF1 (physical association). anti bait coimmunoprecipitation, epithelial cell, prostate gland, PMID 24457600